RPL3 (SGD:S000005589)
Organism: Saccharomyces cerevisiae S288C
Type: Gene Ontology causal activity model

Annotated activities:
- RPL3 acts in rRNA processing [PMID 26826131]
- RPL3 acts in ribosomal large subunit assembly [PMID 3537704]
- RPL3 acts in maintenance of translational fidelity [PMID 9858562]
- RPL3 acts in maintenance of translational fidelity (part of translational elongation) [PMID 26826131]
- RPL3 has structural constituent of ribosome [PMID 11983894]
Other statements:
- RPL3 (part of cytosolic large ribosomal subunit) [PMID 11983894]